Automatic matches of the figure's words to Homo sapiens gene names (unchecked): PINK1, MFN2, VDAC1

Caption: Modulation of mitochondrial dysfunction by the PINK1/PARKIN pathway. (A) Mitochondrial dynamics contribute to the maintenance of mitochondrial integrity. Upon mitochondrial dysfunction, mtDNA mutations or misfolded proteins accumulate. The PINK1/PARKIN axis inhibits the fusion process to avoid the spreading of damaged mitochondrial components. However, this axis also enhances the fission process to induce the physical separation of damaged mitochondria. Healthy components are rescued and damaged ones are eliminated by mitophagy. (B) Mitophagy is required to eliminate damaged mitochondria. When the organelle is deeply impaired, PINK1 recruits PARKIN for ubiquitination of outer membrane proteins, which labels irreversibly damaged mitochondria for mitophagy. (C) Mitochondrial trafficking is arrested upon mitochondrial dysfunction. PINK1 inhibits mitochondrial movement along microtubules, recruits PARKIN for ubiquitination and induces ubiquitin-dependent degradation of Miro. The above information is summarized from references discussed in the text.
Paper: Unravelling mitochondrial pathways to Parkinson's disease. I Celardo, et al. Br J Pharmacol. 2014 Apr;171(8):1943-1957. PMC3976614, F1
Pathway figure: Modulation of mitochondrial dysfunction by the PINK1/PARKIN pathway
